(Gal)2 (GlcNAc)4 (LFuc)1 (Man)3 (Neu5Ac)2 (Asn)1
KEGG glycan G01404

Properties:
- Mass: 2352.2 (Asn)
- Composition: (Gal)2 (GlcNAc)4 (LFuc)1 (Man)3 (Neu5Ac)2 (Asn)1
